A compound

## Properties
- Formula: C6H11NO2
- Exact mass: 129.0790
- Mol weight: 129.16

## Reactions
- L-Lysine <=> this compound (R00459)
- this compound + NAD+ <=> Delta1-Piperideine-2-carboxylate + NADH + H+ (R02201, EC 1.5.1.1)
- this compound + NADP+ <=> Delta1-Piperideine-2-carboxylate + NADPH + H+ (R02203, EC 1.5.1.1, 1.5.1.21)
- this compound + Oxygen <=> (S)-2,3,4,5-Tetrahydropyridine-2-carboxylate + Hydrogen peroxide (R02204, EC 1.5.3.7)
- this compound + FAD <=> FADH2 + (S)-2,3,4,5-Tetrahydropyridine-2-carboxylate (R02205, EC 1.5.99.3)
- this compound + Acceptor <=> (S)-2,3,4,5-Tetrahydropyridine-2-carboxylate + Reduced acceptor (R02206, EC 1.5.99.3)
- (S)-2,3,4,5-Tetrahydropyridine-2-carboxylate <=> this compound (R08414)
- this compound <=> 1-Indolizidinone (R08415)
- (S)-Piperidine-2-carboxamide + H2O <=> this compound + Ammonia (R09680, EC 3.5.1.101)
- L-Lysine <=> this compound + Ammonia (R10277, EC 4.3.1.28)

## Pathways
- Lysine degradation (map00310)
- Tropane, piperidine and pyridine alkaloid biosynthesis (map00960)
- Biosynthesis of plant secondary metabolites (map01060)
- Biosynthesis of alkaloids derived from ornithine, lysine and nicotinic acid (map01064)
- Metabolic pathways (map01100)
- Biosynthesis of secondary metabolites (map01110)
- Microbial metabolism in diverse environments (map01120)

## Modules
- Lysine degradation, bacteria, L-lysine => D-lysine => succinate (M00960)

## Classification
- Phytochemical compounds > Alkaloids > Alkaloids derived from lysine > Piperidine alkaloids

Name of this compound: L-Pipecolate
KEGG compound C00408
Also called: Pipecolinic acid; Pipecolic acid; 2-Piperidinecarboxylic acid; (S)-Piperidine-2-carboxylic acid

## Cross-references
- CAS: 3105-95-1
- PubChem: 3698
- KNApSAcK: C00000210 C00001387
- PDB-CCD: YCP[PDBj]
- NIKKAJI: J215.717I
